Reaction: 1,2-Diacyl-sn-glycerol(22:6(4Z,7Z,10Z,13Z,16Z,19Z)/20:5(5Z,8Z,11Z,14Z,17Z)) (MNXM1091585) + Phosphatidylethanolamine(22:6(4Z,7Z,10Z,13Z,16Z,19Z)/20:4(5Z,8Z,11Z,14Z)) (MNXM1093919) = 1-22:6(4Z,7Z,10Z,13Z,16Z,19Z)-2-lysophosphatidylethanolamine (MNXM1091658) + Triacylglycerol (22:6(4Z,7Z,10Z,13Z,16Z,19Z)/20:5(5Z,8Z,11Z,14Z,17Z)/20:4(5Z,8Z,11Z,14Z)) (MNXM1094235)
Not balanced or not checked.
Compounds:
- 1,2-Diacyl-sn-glycerol(22:6(4Z,7Z,10Z,13Z,16Z,19Z)/20:5(5Z,8Z,11Z,14Z,17Z)) (MNXM1091585; biggM:12dgr226n3205n3)
- Phosphatidylethanolamine(22:6(4Z,7Z,10Z,13Z,16Z,19Z)/20:4(5Z,8Z,11Z,14Z)) (MNXM1093919; biggM:pe226n3204n6)
- 1-22:6(4Z,7Z,10Z,13Z,16Z,19Z)-2-lysophosphatidylethanolamine (MNXM1091658; biggM:1agpe226)
- Triacylglycerol (22:6(4Z,7Z,10Z,13Z,16Z,19Z)/20:5(5Z,8Z,11Z,14Z,17Z)/20:4(5Z,8Z,11Z,14Z)) (MNXM1094235; biggM:tag226n3205n3204n6)

The same reaction in each source database:
- BiGG: 1-22:6(4Z,7Z,10Z,13Z,16Z,19Z)-2-lysophosphatidylethanolamine + Triacylglycerol (22:6(4Z,7Z,10Z,13Z,16Z,19Z)/20:5(5Z,8Z,11Z,14Z,17Z)/20:4(5Z,8Z,11Z,14Z)) = 1,2-Diacyl-sn-glycerol(22:6(4Z,7Z,10Z,13Z,16Z,19Z)/20:5(5Z,8Z,11Z,14Z,17Z)) + Phosphatidylethanolamine(22:6(4Z,7Z,10Z,13Z,16Z,19Z)/20:4(5Z,8Z,11Z,14Z))

Names: Phospholipid: diacylglycerol acyltransferase (22:6(4Z,7Z,10Z,13Z,16Z,19Z)/20:5(5Z,8Z,11Z,14Z,17Z)/20:4(5Z,8Z,11Z,14Z))

Source identifiers: BiGG PLDAGAT_DHA_EPA_ARA_PE_16_c
MetaNetX MNXR161066
